GRX5 (SGD:S000005980)
Organism: Saccharomyces cerevisiae S288C
Type: Gene Ontology causal activity model

Annotated activities:
- GRX5 has 2 iron, 2 sulfur cluster binding [direct assay: PMID 23615440]
- GRX5 has disulfide oxidoreductase activity [direct assay: PMID 12730244]
- GRX5 acts in response to osmotic stress [mutant phenotype: PMID 10567543]
- GRX5 acts in cellular response to oxidative stress [mutant phenotype: PMID 10567543]
- GRX5 acts in [2Fe-2S] cluster assembly [mutant phenotype: PMID 23615440]
- GRX5 acts in iron-sulfur cluster assembly [genetic interaction: PMID 11950925]
- GRX5 acts in [4Fe-4S] cluster assembly [mutant phenotype: PMID 23615440]
Other statements:
- GRX5 (located in mitochondrial matrix) [direct assay: PMID 15456753]
- GRX5 (located in mitochondrion) [high throughput direct assay: PMID 16823961]